CYP2U1 (Homo sapiens): relations recorded in Comparative Toxicogenomics Database
Pathway Commons computed the links between genes from records about chemicals. Many just mean that two genes share a chemical or a treatment in the cited papers.

CYP2U1 controls consumption of N-arachidonoylserotonin [PMID 24563460].
CYP2U1 has its expression controlled by PPARA [PMID 19710929].
CYP2U1 is affected by 17beta-hydroxy-5alpha-androstan-3-one [PMID 29581250]; 2,3,7,8-tetrachlorodibenzodioxine [PMID 20035023, 21215274, 28213091]; Arsenic [PMID 25304211, 27838757]; FR900359 [PMID 37730182]; Mercury [PMID 16823088]; N(alpha)-methyl-L-tryptophan [PMID 31054353]; aflatoxin B1 [PMID 27153756]; all-trans-retinoic acid [PMID 16985168, 20488242]; benzo[a]pyrene [PMID 20106945, 21632981, 27901495]; bisphenol A [PMID 29275510, 31601247]; bortezomib [PMID 20977926]; calcitriol [PMID 21592394]; cyclosporin A [PMID 20106945, 25562108]; doxorubicin [PMID 29803840]; formaldehyde [PMID 27905399]; hydroquinone O-beta-D-glucopyranoside [PMID 17103032]; nickel atom [PMID 25583101]; nickel sulfate [PMID 22714537]; obeticholic acid [PMID 27939613]; paracetamol [PMID 21420995, 33387578]; pirinixic acid [PMID 19710929]; prochloraz [PMID 20035023]; sodium arsenite [PMID 29361514, 34032870]; sunitinib [PMID 31533062]; testosterone [PMID 21592394].
CYP2U1 is affected by toluene [PMID 28245982]; trichostatin A [PMID 24935251]; valproic acid [PMID 17963808, 19101580, 23179753, 24935251, 25979313, 27188386 and 2 more].